Pathway: L-glutamate biosynthesis via GLT pathway
Organism: Mycobacterium tuberculosis (strain CDC 1551 / Oshkosh)

Class: Amino-acid biosynthesis

Sub-pathway: L-glutamate from 2-oxoglutarate and L-glutamine (NADP(+) route)
Step 1 of 1: Glutamate synthase [NADPH] small chain, gene gltD (MT3973), UniProt P9WN18, EC 1.4.1.13
  2 L-glutamate + NADP(+) = L-glutamine + 2-oxoglutarate + NADPH + H(+) [RHEA:15501]
  Cofactors: [4Fe-4S] cluster
